Compound: Gentamicin C1
KEGG compound C07656

Properties:
  Formula: C21H43N5O7
  Exact mass: 477.3162
  Mol weight: 477.60

Pathways:
  Neomycin, kanamycin and gentamicin biosynthesis (map00524)
  Biosynthesis of secondary metabolites (map01110)

Classification:
  Secondary metabolites in pathway maps [br08011.html] > Biosynthetic pathways and modules of secondary metabolites

Comment:
  Component of Gentamicin C 

Cross-references:
  CAS: 25876-10-2
  PubChem: 9858
  ChEBI: 27412
  PDB-CCD: 51G[PDBj]
  J-GLOBAL: J37.113K
